# The Synthetic Porphyrin Box Monosaccharide Transporter (PB-MT) Family (TC 1.D.199)

Transporter Classification Database family. Class 1: Channels/Pores; subclass 1.D: Non-Ribosomally Synthesized Channels.

The Synthetic Porphyrin Box Monosaccharide Transporter (PB-MT) Family

Lee et al. 2022 reported synthetic monosaccharide channels built with shape-persistent organic cages, porphyrin boxes (PBs), that allow facile transmembrane transport of glucose and fructose through their windows. PBs show a much higher transport rate for glucose and fructose over disaccharides such as sucrose. The transport rate can be modulated by changing the length of the alkyl chains decorating the cage windows. Insertion of a linear pillar ligand into the cavity of PBs blocks monosaccharide transport. In-vitro cell experiments showed that PBs transport glucose across the living cell membrane and enhance cell viability when natural glucose transporter GLUT1 is blocked. Time-dependent live-cell imaging and MTT assays confirmed the cyto-compatibility of PBs. Monosaccharide-selective transport of PBs is reminiscent of natural glucose transporters (GLUTs) (Lee et al. 2022).

The Kim group have described molecular containers as synthetic cation channels (Jung et al. 2008). In 2017, Kim, Roh and colleagues expanded the field by describing an organic polyhedron, porphyrin box 49, that selectively transports iodide into vesicles and cells (see the figure below; Benke et al. 2017). Experiments in planar lipid bilayers showed that 49 formed single channels. Porphyrin box 49 (Mw = 8327 amu), prepared in 95% yield in one-step, has appealing properties for a channel: (1) measuring 3.64 nm × 2.83 nm, it has a roomy interior; (2) its dimensions and hydrophobic sidechains enable it to insert into a lipid bilayer of d ∼ 4 nm; (3) its 12 openings, with portals of d ∼ 3.7 Å, should enable ions to enter and leave the cage and (4) being stable at pH 4.8–13, it is attractive for biological use.

Dimensions of porphyrin box 49. (d) Schematic for ion channel formed by 49 in lipid bilayer. Copyright 2017, American Chemical Society.

Transport experiments using lucigenin showed that 49 catalyses Cl/NO3 exchange across EYPC liposomes. A battery of assays using lucigenin and the pH-sensitive dye HPTS confirmed that 49 was anion-selective, with transport rates following the Hofmeister series (ktr for I > NO3 > Br > Cl). This indicates that ease of anion dehydration is key to transport. The authors suggested that anion selectivity might be due to CH⋯anion interactions with the cage's aromatic walls and/or aliphatic windows. They stressed that 49 was 60-fold better at transporting Ithan Cl across EYPC vesicles, underscoring the cage's potential to study iodide transport in cells. Voltage-clamp measurements in planar bilayers showed that 49 gave long-lived (5–10 s) single channels with distinct open and closed states.